microRNA: hsa-miR-455-3p
Species: Homo sapiens
Database: miRTarBase
Content: experimentally tested microRNA to target interactions; genes are those of the organism named

Repressed targets with strong evidence (16):
- CCND1 (cyclin D1): Luciferase reporter assay, Microarray, qRT-PCR, Western blotting; PMID 33505218
- EI24 (EI24 autophagy associated transmembrane protein): Immunohistochemistry, Luciferase reporter assay, qRT-PCR, Western blot; PMID 28038450
- EIF4E (eukaryotic translation initiation factor 4E): Luciferase reporter assay, Western blot; PMID 28350134
- EPAS1 (endothelial PAS domain protein 1): Luciferase reporter assay, Immunohistochemistry (IHC), qRT-PCR; PMID 34230481
- FABP4 (fatty acid binding protein 4): Luciferase reporter assay, Western blotting, qRT-PCR; PMID 31638263
- FUT8 (fucosyltransferase 8): Flow, Immunofluorescence, Immunohistochemistry, Luciferase reporter assay, qRT-PCR, Western blot; PMID 27533464
- GATA3 (GATA binding protein 3): Luciferase reporter assay, Immunoprecipitaion (IP), qRT-PCR; PMID 31492753
- HDAC2 (histone deacetylase 2): Immunoprecipitaion, Luciferase reporter assay, qRT-PCR, Western blot; PMID 27638301
- HDAC8 (histone deacetylase 8): Immunoprecipitaion, Luciferase reporter assay, qRT-PCR, Western blot; PMID 27638301
- KDM6B (lysine demethylase 6B): Luciferase reporter assay, Microarray, qRT-PCR, Western blotting; PMID 33505218
- KRAS (KRas proto-oncogene, GTPase): Luciferase reporter assay, Microarray, qRT-PCR, Western blotting; PMID 33505218
- MUC1 (mucin 1, cell surface associated): Luciferase reporter assay; PMID 23590309
- OTUB2 (OTU deubiquitinase, ubiquitin aldehyde binding 2): Luciferase reporter assay, Western blotting, qRT-PCR (site UGG/CUGC); PMID 38819228
- RAF1 (Raf-1 proto-oncogene, serine/threonine kinase): Luciferase reporter assay, Microarray, qRT-PCR, Western blotting; PMID 33505218
- STAT1 (signal transducer and activator of transcription 1): Luciferase reporter assay, Microarray, qRT-PCR, Western blotting; PMID 33505218
- ZEB1 (zinc finger E-box binding homeobox 1): Luciferase reporter assay, qRT-PCR, Western blot; PMID 26801503

Weak evidence from CLASH, PMID 23622248 (110):
ACTB, ADGRL2, AGL, AGO1, AP1B1, ATP6AP1, BAIAP2, BCL2L12, BMPR1A, BPTF, BRD4, BTF3, CAD, CDC45, CDKN2A, CISD2, CLSTN1, COL3A1, CRIM1, CUX1, DAZAP2, DDX55, DYNC1H1, DYRK1B, EEF1A1,
EIF2B2, EIF3D, EIF4G1, ELOVL1, EPHA7, ERI3, EVC, FDX1, GALM, GBA2, GIGYF2, H1-4, H2BC5, H3C15, HERC1, HMGN2, HNRNPC, HSDL1, HSP90AB1, HYOU1, INTS10, INTS4, KPNB1, LIMD1, LRP11,
LYRM1, LZIC, MAEA, MAP1B, MAPRE2, MGRN1, MT-ND1, MT-ND4, MTFR1, N4BP2L2, NDUFS7, NISCH, NPTN, NT5DC2, PFKP, PGM3, PGRMC1, PLEKHM2, POLR2B, PPIA, PRPF40A, PTPRF, PWP2, RAD23A, RANBP3,
RHOC, RNF216, RPL8, RPS15A, RPS2, RPS27, RPS5, RRP1B, RRP7A, SAT1, SCD, SHCBP1, SIN3A, SLC4A2, SON, SRM, SRRM2, STX16, SYNGR2, TFE3, TMEM115, TNRC18, TOR1AIP2, TSC22D4, U2AF2,
USP10, USP5, UTP4, UTRN, VPS4A, WBP2, WRAP53, XPR1, YRDC, YWHAZ

Weak evidence from HITS-CLIP, PMID 19536157 (8):
- ATXN3 (ataxin 3)
- CEBPD (CCAAT enhancer binding protein delta)
- DHODH (dihydroorotate dehydrogenase (quinone))
- FSTL3 (follistatin like 3)
- RARS2 (arginyl-tRNA synthetase 2, mitochondrial)
- RILPL1 (Rab interacting lysosomal protein like 1)
- ZNF417 (zinc finger protein 417)
- ZNF549 (zinc finger protein 549)

Weak evidence from HITS-CLIP, PMID 22927820 (3):
SAR1B, ZNF716, SPRED1

Weak evidence from HITS-CLIP, PMID 23313552 (41):
- ACOX1 (acyl-CoA oxidase 1)
- ADH5 (alcohol dehydrogenase 5 (class III), chi polypeptide)
- BPNT1 (3'(2'), 5'-bisphosphate nucleotidase 1)
- BRMS1L (BRMS1 like transcriptional repressor)
- CCDC38 (coiled-coil domain containing 38)
- CCDC77 (coiled-coil domain containing 77)
- CCDC80 (coiled-coil domain containing 80)
- CCNB1 (cyclin B1)
- CLIC4 (CLIC family member 4)
- CNNM3 (cyclin and CBS domain divalent metal cation transport mediator 3)
- COX6B1 (cytochrome c oxidase subunit 6B1)
- FNIP1 (folliculin interacting protein 1)
- GAPVD1 (GTPase activating protein and VPS9 domains 1)
- GLUL (glutamate-ammonia ligase)
- GNG4 (G protein subunit gamma 4)
- HASPIN (histone H3 associated protein kinase)
- IRAK1BP1 (interleukin 1 receptor associated kinase 1 binding protein 1)
- KLHL30 (kelch like family member 30)
- MAP1LC3B (microtubule associated protein 1 light chain 3 beta)
- MOCS3 (molybdenum cofactor synthesis 3)
- MYLK3 (myosin light chain kinase 3)
- NASP (nuclear autoantigenic sperm protein)
- OSMR (oncostatin M receptor)
- PDK3 (pyruvate dehydrogenase kinase 3)
- PRR13 (proline rich 13)
- PSD4 (pleckstrin and Sec7 domain containing 4)
- RAB19 (RAB19, member RAS oncogene family)
- RAB33B (RAB33B, member RAS oncogene family)
- SCAI (suppressor of cancer cell invasion)
- SCARF1 (scavenger receptor class F member 1)
- SINHCAF (SIN3-HDAC complex associated factor)
- SKIL (SKI like proto-oncogene)
- SLC25A32 (solute carrier family 25 member 32)
- SLC27A1 (solute carrier family 27 member 1)
- STK4 (serine/threonine kinase 4)
- TRUB2 (TruB pseudouridine synthase family member 2)
- USP37 (ubiquitin specific peptidase 37)
- ZNF117 (zinc finger protein 117)
- ZNF548 (zinc finger protein 548)
- ZNF749 (zinc finger protein 749)
- ZNF850 (zinc finger protein 850)

Weak evidence from HITS-CLIP, PMID 23706177 (36):
CEP20, CEP57L1, CIITA, COX18, DMAC2L, DNAH9, HRH4, IBA57, INTS7, JAM2, KATNAL1, MACC1, MCUR1, MRO, MTX3, MYPN, NCKIPSD, NRXN3, PCCB, PLAAT3, PLCXD1, PRICKLE1, PRORP, RLIM, SCAMP4,
SCN3B, SCRG1, SIAE, SMS, STX2, THBS1, TMEM154, TVP23C, VHLL, ZNF383, ZNF578

Weak evidence from HITS-CLIP, PMID 23824327 (32):
PLPP4, FZD2, ZNF583, SNX9, CISD3, SLC30A10, FNBP1, CNBP, MPHOSPH8, TNS4, SBNO1, THAP2, METTL14, SIGLEC9, GNAI2, VAMP8, ZNF566, MOBP, KCNK10, DGKE, SLC1A2, JPH3, PXMP4, SLC24A4, CKAP4,
ZC3H8, RASGRP3, PDGFRA, ARL5A, PLCXD3, HLA-E, ESRP1

Weak evidence from HITS-CLIP, PMID 24906430 (1):
- TBC1D24 (TBC1 domain family member 24)

Weak evidence from HITS-CLIP, PMID 27418678 (1):
STX4

Weak evidence from HITS-CLIP, PMID 28735896 (1):
- LGALS8 (galectin 8)

Weak evidence from PAR-CLIP, PMID 20371350 (10):
TRAF6, UQCC6, SMC4, BCL7A, PARP2, AP1S3, BACH1, CCR4, ITGB1, SKI

Weak evidence from PAR-CLIP, PMID 21572407 (16):
APP, ATXN1, BARHL2, BLOC1S4, DUSP28, ENTPD5, HSPA1B, NCBP3, NCR3LG1, NUP155, OTUD7B, PTGES3L, RBM43, SENP5, SYAP1, TAF11

Weak evidence from PAR-CLIP, PMID 22012620 (9):
ALX1, ARL8B, CCN1, CCT6A, LCOR, MTHFD1, TANGO2, TMEM119, TRAF1

Weak evidence from PAR-CLIP, PMID 22100165 (2):
PLPP6, SANBR

Weak evidence from PAR-CLIP, PMID 22291592 (1):
NSUN3

Weak evidence from PAR-CLIP, PMID 23446348 (30):
BMP8A, CDC14B, CERT1, DFFA, EBNA1BP2, FAAH, GUCD1, HAVCR1, IGF1, IREB2, IRGQ, KCNE3, MRPS16, MTHFD2, MXI1, NKRF, NPAP1, OR7D2, PGPEP1, PRPS1L1, PTBP2, RAB11B, RIMS3, SHC4, SMC5,
STMP1, TIGAR, ZNF250, ZNF747, ZNF799

Weak evidence from PAR-CLIP, PMID 23592263 (142):
EXOSC2 CARD8 SYT7 IFNLR1 NECAB3 ZBTB8B CCDC125 RBBP8 CCSER2 BCL2L1 CRLF3 FAM162A FNDC3B TRIM72 GUF1 SGPP2 NMNAT1 BAZ2B CCNY SUMO2 UGGT1 SLC33A1 TTLL1 BCAS4 COL12A1
SNRPD1 ATP5MJ KBTBD12 CLCC1 TPM3 LGSN DCPS KIAA1586 SETD3 MARVELD2 IFNAR1 GNL3L DNAL1 CYP2B6 FKBP5 TIPIN NT5DC3 DUSP19 GDE1 CYP20A1 AHR PFAS CERK ZNF573 ARIH2
ZNF451 ZNRF3 MAP3K2 MORN4 ACTR1A SIKE1 FRMD8 TMPPE TLCD2 IER2 ZNF843 MXRA7 GM2A LYRM4 SLC38A2 GNS CYP2C19 TPP1 NLRP9 OTUD4 BMP3 COL8A1 AVL9 RHD SACK1B
C3 DDX19A CEP97 FADS6 STX7 SVOP GNPNAT1 PNPLA6 MRPS14 ZFX TIMM8A ZNF587 MPLKIP SLC9A7 SRSF1 PHF5A NDRG3 SMARCD1 OTULINL GPRASP3 TNFRSF13C NUFIP2 KIF21B TFDP2 CXCL16
PAPOLA DTX3L ZNF490 NARF MIER3 TAF8 GXYLT2 ZC3H6 GTF2F1 F11R ACOT9 MPL OPA3 TOR1B TMEM184C RDH13 KCNK6 VGLL4 CDC5L PLA2G2C UBE2F RFTN2 TMEM43 SLFN12L DISC1
MYADM INSIG2 SIGLEC14 ZNF585B PURB CDCP1 SCO1 SSBP2 TMEM120B HERPUD1 POFUT2 ZFAND4 KRR1 NOM1 HSPA6 DUSP2 ARL5C

Weak evidence from PAR-CLIP, PMID 24398324 (2):
- POFUT4 (protein O-fucosyltransferase 4)
- TXNIP (thioredoxin interacting protein)

Weak evidence from PAR-CLIP, PMID 26701625 (106):
- TYRO3 (TYRO3 protein tyrosine kinase)
- BBS5 (Bardet-Biedl syndrome 5)
- TERF1 (telomeric repeat binding factor 1)
- WDR5B (WD repeat domain 5B)
- ODAPH (odontogenesis associated phosphoprotein)
- ZNF835 (zinc finger protein 835)
- AP3S2 (adaptor related protein complex 3 subunit sigma 2)
- MRPL44 (mitochondrial ribosomal protein L44)
- ATP6V0E1 (ATPase H+ transporting V0 subunit e1)
- ZYG11A (zyg-11 family member A, cell cycle regulator)
- HCAR1 (hydroxycarboxylic acid receptor 1)
- TMEM41B (transmembrane protein 41B)
- ABL1 (ABL proto-oncogene 1, non-receptor tyrosine kinase)
- PELP1 (proline, glutamate and leucine rich protein 1)
- C11orf98 (chromosome 11 open reading frame 98)
- PRPS1 (phosphoribosyl pyrophosphate synthetase 1)
- NUGGC (nuclear GTPase, germinal center associated)
- RAD51L3-RFFL (RAD51L3-RFFL readthrough)
- PPIB (peptidylprolyl isomerase B)
- MTMR10 (myotubularin related protein 10)
- IGF2R (insulin like growth factor 2 receptor)
- MICB (MHC class I polypeptide-related sequence B)
- PHF7 (PHD finger protein 7)
- SCML2 (Scm polycomb group protein like 2)
- RBM28 (RNA binding motif protein 28)
- TSPYL1 (TSPY like 1)
- SLC35E2A (solute carrier family 35 member E2A (pseudogene))
- ZNF560 (zinc finger protein 560)
- TTC9C (tetratricopeptide repeat domain 9C)
- MPP2 (MAGUK p55 scaffold protein 2)
- USP22 (ubiquitin specific peptidase 22)
- SLX4 (SLX4 structure-specific endonuclease subunit)
- FAHD1 (FAH domain containing oxaloacetate decarboxylase 1)
- MYO18A (myosin XVIIIA)
- ATP8B2 (ATPase phospholipid transporting 8B2)
- ZSCAN22 (zinc finger and SCAN domain containing 22)
- AMD1 (adenosylmethionine decarboxylase 1)
- HP1BP3 (heterochromatin protein 1 binding protein 3)
- TRAPPC2 (trafficking protein particle complex subunit 2)
- PIGW (phosphatidylinositol glycan anchor biosynthesis class W)
- FOSL2 (FOS like 2, AP-1 transcription factor subunit)
- PAPOLG (poly(A) polymerase gamma)
- UQCC3 (ubiquinol-cytochrome c reductase complex assembly factor 3)
- CDKN1A (cyclin dependent kinase inhibitor 1A)
- GEN1 (GEN1 structure-specific endonuclease)
- TNFRSF10A (TNF receptor superfamily member 10a)
- SLC5A5 (solute carrier family 5 member 5)
- ZNF726 (zinc finger protein 726)
- METTL2B (methyltransferase 2B, tRNA N3-cytidine)
- NONO (non-POU domain containing octamer binding)
- PIGO (phosphatidylinositol glycan anchor biosynthesis class O)
- ATG12 (autophagy related 12)
- RFFL (ring finger and FYVE like domain containing E3 ubiquitin protein ligase)
- NANP (N-acetylneuraminic acid phosphatase)
- GPAT4 (glycerol-3-phosphate acyltransferase 4)
- CD3G (CD3 gamma subunit of T-cell receptor complex)
- ULK2 (unc-51 like autophagy activating kinase 2)
- IER3 (immediate early response 3)
- FBXW8 (F-box and WD repeat domain containing 8)
- PDCL3 (phosducin like 3)
- SLC36A2 (solute carrier family 36 member 2)
- AP3M1 (adaptor related protein complex 3 subunit mu 1)
- MAPKAPK5 (MAPK activated protein kinase 5)
- MARK2 (microtubule affinity regulating kinase 2)
- PPP2R2A (protein phosphatase 2 regulatory subunit Balpha)
- EVI5 (ecotropic viral integration site 5)
- ZNF793 (zinc finger protein 793)
- LILRA2 (leukocyte immunoglobulin like receptor A2)
- BRD2 (bromodomain containing 2)
- PCDHB16 (protocadherin beta 16)
- ZCCHC4 (zinc finger CCHC-type containing 4)
- VPS18 (VPS18 core subunit of CORVET and HOPS complexes)
- TNPO2 (transportin 2)
- ZNF570 (zinc finger protein 570)
- PRR27 (proline rich 27)
- MTPAP (mitochondrial poly(A) polymerase)
- ZNF556 (zinc finger protein 556)
- ARPIN-AP3S2 (ARPIN-AP3S2 readthrough)
- FAT3 (FAT atypical cadherin 3)
- SNAPC3 (small nuclear RNA activating complex polypeptide 3)
- ZNF221 (zinc finger protein 221)
- CCDC127 (coiled-coil domain containing 127)
- ZNF317 (zinc finger protein 317)
- CRX (cone-rod homeobox)
- GCM1 (GCM transcription factor 1)
- MMACHC (metabolism of cobalamin associated C)
- H2AX (H2A.X variant histone)
- CBS (cystathionine beta-synthase)
- PRSS8 (serine protease 8)
- ACBD5 (acyl-CoA binding domain containing 5)
- ARPIN (actin related protein 2/3 complex inhibitor)
- ALG9 (ALG9 alpha-1,2-mannosyltransferase)
- SPEM1 (spermatid maturation 1)
- PCNP (PEST proteolytic signal containing nuclear protein)
- ZBTB3 (zinc finger and BTB domain containing 3)
- SUPT7L (SPT7 like, STAGA complex subunit gamma)
- HDAC7 (histone deacetylase 7)
- CHST1 (carbohydrate sulfotransferase 1)
- TCTN2 (tectonic family member 2)
- WHAMM (WASP homolog associated with actin, golgi membranes and microtubules)
- C17orf75 (chromosome 17 open reading frame 75)
- PLEKHG5 (pleckstrin homology and RhoGEF domain containing G5)
- ZNF584 (zinc finger protein 584)
- BBC3 (BCL2 binding component 3)
- NPR1 (natriuretic peptide receptor 1)
- TRIM6 (tripartite motif containing 6)

Weak evidence from PAR-CLIP, PMID 27292025 (225):
ABCF1, ABCF3, ABCG8, ADA2, ADSL, AGAP9, AGO3, ALDOA, ANKMY1, APOBEC3F, AQP6, ARGFX, ARPP19, ASPA, ATF7IP, ATL2, ATP1B4, ATP6V0A2, BCL10, BKGD, BLOC1S5, BNIP2, BRIP1, BTLA, C1GALT1C1,
C6orf132, CA6, CAND1, CBFA2T2, CCPG1, CDK9, CDR1, CEP43, CHMP1B, CHP1, CLN8, COLCA1, CPM, CRCP, CYP7B1, CYP8B1, CYTH2, DCPH1, DENND2C, DENND6B, DMKN, DNAJC22, DNTTIP2, DOCK11, DSN1,
EEF2K, EFCAB11, ESCO2, ESF1, ETV7, FAM234B, FAM241A, FBXO47, FBXO48, FBXW2, FCRL2, FECH, FEM1A, FLCN, FOXK1, FOXP4, FUS, FZD4, GCNT3, GDPGP1, GGCX, GJC1, GLP2R, GNPTAB, GNPTG,
GPALPP1, GTF3C6, GTPBP3, H2AC11, HACE1, HAUS3, HECW2, HELZ, HOMEZ, HSD17B12, HSP90B1, IDE, IHO1, IMP4, ITGAX, KCNE4, KIF3A, KLF2, KNL1, L2HGDH, LAT2, LAX1, LEPROT, LHPP, LILRA5,
LIPG, LIPH, LPAR2, LPIN3, LPP, LYZ, MAGI3, MAN1C1, MAST3, MCM9, MDH2, MED17, MED29, MMS22L, MPZL3, MRNIP, MRPS21, MRPS23, MRRF, MSMO1, MYOM2, NAA30, NCAPG2, NDEL1, NDUFAF3,
NKAP, NOL9, NUCB1, NUDT19, OCIAD2, OPRK1, PDK1, PDZD8, PEAK3, PKNOX1, PLAA, PLXNA3, POLR3K, POP5, PPIL4, PPIL6, PPM1K, PPP1R12B, PTCD2, PTDSS2, PTGR2, PTK6, RAB22A, RAD51, RANBP6,
RAP2B, RASA4, RBMS2, RBSN, RDH10, RESF1, RGS9BP, RNF11, RNF125, RPL18A, RPL41, RSBN1L, RTL8C, SCD5, SDHAF1, SFXN2, SFXN3, SIRT3, SLC10A6, SLC12A8, SLC25A15, SLC25A16, SLC30A7, SMIM19, SNTB2,
SPATS2L, SPCS3, SRSF7, SSR1, STAT2, STEAP2, STYX, TACO1, TANK, TAT, TATDN3, TBCCD1, TGIF1, TGS1, TMED4, TMEM169, TMEM170A, TMEM33, TMEM44, TMEM91, TMPRSS12, TNNI1, TRIM45, TRMO, TRPM6,
TRPV1, TTC22, TTC39C, TXNDC15, TXNL4B, ULBP3, UQCR11, USP1, UTP11, VCAM1, VENTX, VPS53, WASF2, WFDC8, XPNPEP3, XTBD1, YY1, ZDHHC24, ZFP42, ZNF141, ZNF280C, ZNF35, ZNF619, ZNF641, ZNF805

Weak evidence from TRAP, PMID 24510096 (1):
MYC
